MNXR202861: reaction in the MetaNetX namespace

Reaction: NADH (MNXM10) + 3-oxoeicosanoyl-CoA (MNXM1104443) + H(+) (MNXM1) = (3R)-hydroxyeicosanoyl-CoA (MNXM1363909) + NAD(+) (MNXM8)
Mass and charge balanced.
Compounds:
- NADH (MNXM10; chebi:57945), C21H27N7O14P2, charge -2, SMILES NC(=O)C1=CN([C@@H]2O[C@H](COP(=O)([O-])OP(=O)([O-])OC[C@H]3O[C@@H](N4C=NC5=C4N=CN=C5N)[C@H](O)[C@@H]3O)[C@@H](O)[C@H]2O)C=CC1
- 3-oxoeicosanoyl-CoA (MNXM1104443; chebi:65115), C41H68N7O18P3S, charge -4, SMILES CCCCCCCCCCCCCCCCCC(=O)CC(=O)SCCNC(=O)CCNC(=O)[C@H](O)C(C)(C)COP(=O)([O-])OP(=O)([O-])OC[C@H]1O[C@@H](N2C=NC3=C2N=CN=C3N)[C@H](O)[C@@H]1OP(=O)([O-])[O-]
- H(+) (MNXM1; mnx:PROTON), H, charge 1, SMILES [H+]
- (3R)-hydroxyeicosanoyl-CoA (MNXM1363909; chebi:76373), C41H70N7O18P3S, charge -4, SMILES CCCCCCCCCCCCCCCCC[C@@H](O)CC(=O)SCCNC(=O)CCNC(=O)[C@H](O)C(C)(C)COP(=O)([O-])OP(=O)([O-])OC[C@H]1O[C@@H](N2C=NC3=C2N=CN=C3N)[C@H](O)[C@@H]1OP(=O)([O-])[O-]
- NAD(+) (MNXM8; chebi:57540), C21H26N7O14P2, charge -1, SMILES NC(=O)C1=CC=C[N+]([C@@H]2O[C@H](COP(=O)([O-])OP(=O)([O-])OC[C@H]3O[C@@H](N4C=NC5=C4N=CN=C5N)[C@H](O)[C@@H]3O)[C@@H](O)[C@H]2O)=C1

The same reaction in each source database:
- Rhea 78595: (3R)-hydroxyeicosanoyl-CoA + NAD(+) = 3-oxoeicosanoyl-CoA + NADH + H(+)
